A compound

## Properties
* Formula: C15H24
* Exact mass: 204.1878
* Mol weight: 204.35

## Reactions
* trans,trans-Farnesyl diphosphate <=> this compound + Diphosphate (R08545, EC 4.2.3.71)

## Pathways
* Sesquiterpenoid and triterpenoid biosynthesis (map00909)

## Classification
* Lipids > PR  Prenol lipids > PR01 Isoprenoids > PR0103 C15 isoprenoids (sesquiterpenes) > PR010309 Germacrane sesquiterpenoids
* Phytochemical compounds > Terpenoids > Sesquiterpenoids (C15) > Germacrenes
* Secondary metabolites in pathway maps [br08011.html] > Biosynthetic pathways and modules of secondary metabolites

The compound described above: Germacrene B
KEGG compound C09672
Also called: (E,E)-Germacrene B; (E,E)-1,5-Dimethyl-8-(1-methylethylidene)-1,5-cyclodecadiene

## Cross-references
* CAS: 15423-57-1
* PubChem: 11862
* LIPIDMAPS: LMPR0103090007
* KNApSAcK: C00003134
* NIKKAJI: J16.137C
